# NimR regulon

Organism: Escherichia coli K-12 MG1655
Source: RegulonDB 14.5
Regulator type: transcription factor
Targets: 2 genes (0 activated, 2 repressed, 0 both)
Site symmetry: inverted-repeat
Sequences: binding site in capitals, flanks in lower case

NimR, formerly called YeaM, belongs to the AraC/XylS superfamily. It confers resistance to 2-nitroimidazole, an antibacterial and antifungal agent NimR plays a regulatory role in divergent transcription of the nimT and nimR genes NimR: regulator of nimT.

Regulated transcription units and genes:
- nimT (promoter nimTp): nimT, 2-nitroimidazole exporter
    repressor, site aaggtacagcCTCGTTTGTAACAATGAGaagcatatga at 1.5 from the transcription start; confirmed evidence (inferred computationally without human oversight; binding of purified proteins; high-throughput genomic selex-chip evidence; gene expression analysis). PMID 25790494, 29529243
    repressor, site tgattcaacaTAACAATAAAAACGgtaaggtaca at -27.5 from the transcription start; confirmed evidence (inferred computationally without human oversight; binding of purified proteins; high-throughput genomic selex-chip evidence; gene expression analysis). PMID 25790494, 29529243
    repressor, site acctgtgcatCATTTTGTCCGAACTTAGCGAtaatttgtca at -73.0 from the transcription start; confirmed evidence (inferred computationally without human oversight; binding of purified proteins; high-throughput genomic selex-chip evidence; gene expression analysis; high-throughput dna affinity purification (dap) sequencing). PMID 25790494, 29529243, 34824476
- yeaM (promoter nimRp): nimR, DNA-binding transcriptional repressor NimR
    repressor, site tgacaaattaTCGCTAAGTTCGGACAAAATGatgcacaggt at 17.0 from the transcription start; confirmed evidence (inferred computationally without human oversight; binding of purified proteins; high-throughput genomic selex-chip evidence; gene expression analysis; high-throughput dna affinity purification (dap) sequencing). PMID 25790494, 29529243, 34824476
    repressor, site tgtaccttacCGTTTTTATTGTTAtgttgaatca at -29.5 from the transcription start; confirmed evidence (inferred computationally without human oversight; binding of purified proteins; high-throughput genomic selex-chip evidence; gene expression analysis). PMID 25790494, 29529243
    repressor, site tcatatgcttCTCATTGTTACAAACGAGgctgtacctt at -57.5 from the transcription start; confirmed evidence (inferred computationally without human oversight; binding of purified proteins; high-throughput genomic selex-chip evidence; gene expression analysis). PMID 25790494, 29529243

Encoded by: nimR
Also called: NimR; YeaM
Active forms: NimR
